# UxuR regulon

Organism: Ruminococcus gnavus ATCC 29149
Source: RegPrecise 3
Regulator type: Transcription factor
Size: 5 genes in 4 operons
Method: comparative genomics reconstruction; positions are relative to the first gene's start codon

Regulated operons:
- pgl. Sites: AAATGTAAGTACTAACACTA at -215 (score 5.6); TAATGTAAGCTGTTACAATG at -17 (score 5.5). Genes: pgl (RUMGNA_00427): Polygalacturonase (EC 3.2.1.15).
- uxaA-uxaB. Sites: TTTTGTAAGCCCTTACATTT at -183 (score 6.1); AATTGTAAATACTTACATTT at -43 (score 5.9). Genes: uxaA (RUMGNA_00433): Altronate hydrolase (EC 4.2.1.7); uxaB (RUMGNA_00434): Altronate oxidoreductase (EC 1.1.1.58).
- uxuR. Sites: CATTGTAACAGCTTACATTA at -255 (score 5.5); TAGTGTTAGTACTTACATTT at -57 (score 5.6). Genes: uxuR (RUMGNA_00428): Predicted transcription regulator for glucuronate utilization, LacI family.
- uxaC. Sites: AAATGTAAGTATTTACAATT at -197 (score 5.9); AAATGTAAGGGCTTACAAAA at -57 (score 6.1). Genes: uxaC (RUMGNA_00432): Uronate isomerase (EC 5.3.1.12).

Biological process: Glucuronate utilization
Regulator family: LacI
Regulator locus tag: RUMGNA_00428
Regulog: UxuR - Clostridia-3
